Convergent Loss of an EDS1/PAD4 Signaling Pathway in Several Plant Lineages Reveals Coevolved Components of Plant Immunity and Drought Response
Convergent Loss of an EDS1/PAD4 Signaling Pathway in Several Plant Lineages Reveals Coevolved Components of Plant Immunity and Drought Response. Erin L. Baggs, et al. Plant Cell. 2020 Jul;32(7):2158-2177. PMC7346574, F7

Schematic Model of Hypothetical Relationships Between ASTREL Genes and Known Biotic and Abiotic Stress Pathways in Arabidopsis.The model is based on literature review and available gene expression of potential interactions of ASTREL genes within the known Arabidopsis biotrophic pathogen disease resistance genetic pathway.

Candidate Homo sapiens genes, from OCR of the figure and alias matching: RPS2
